Transport of gamma-carboxylated protein precursors from the endoplasmic reticulum to the Golgi apparatus

Organism: Homo sapiens
Source: Reactome R-HSA-159763; GO: endoplasmic reticulum to Golgi vesicle-mediated transport (GO:0006888)

Gamma-carboxylated proteins are moved by anterograde transport from the endoplasmic reticulum to the Golgi apparatus (Kirchhausen 2000).
PMID: 11252894

Part of: Gamma-carboxylation, transport, and amino-terminal cleavage of proteins

Steps (the source gives no order):

1. Gamma-carboxy pro-factor IX transport from the endoplasmic reticulum to the Golgi apparatus
Inputs: 12xCbxE-3D-F9(29-461) [endoplasmic reticulum lumen]
Outputs: 12xCbxE-3D-F9(29-461) [Golgi lumen]
Gamma-carboxylated pro-factor IX is transported from the endoplasmic reticulum to the Golgi apparatus (Kirchhausen 2000).
Where:
  12xCbxE-3D-F9(29-461): with L-gamma-carboxyglutamic acid at 86, L-gamma-carboxyglutamic acid at 82, L-gamma-carboxyglutamic acid at 79, L-gamma-carboxyglutamic acid at 76, L-gamma-carboxyglutamic acid at 73, L-gamma-carboxyglutamic acid at 72, L-gamma-carboxyglutamic acid at 67, L-gamma-carboxyglutamic acid at 66, L-gamma-carboxyglutamic acid at 63, L-gamma-carboxyglutamic acid at 61, L-gamma-carboxyglutamic acid at 54, L-gamma-carboxyglutamic acid at 53, (2S,3R)-3-hydroxyaspartic acid at 110
PMID: 11252894
Follows, from another pathway: GGCX gamma-carboxylates 3D-F9(29-461) (pro-factor IX) (in Gamma-carboxylation of protein precursors)
Leads on, in another pathway, to: Furin cleaves pro-factor IX to factor IX (in Removal of aminoterminal propeptides from gamma-carboxylated proteins)

2. Gamma-carboxy pro-BGLAP transport from the endoplasmic reticulum to the Golgi apparatus
Inputs: 3xCbxE-BGLAP(24-100) [endoplasmic reticulum lumen]
Outputs: 3xCbxE-BGLAP(24-100) [Golgi lumen]
Gamma-carboxylated pro-BGLAP is transported from the endoplasmic reticulum to the Golgi apparatus (Kirchhausen 2000).
Where:
  3xCbxE-BGLAP(24-100): with L-gamma-carboxyglutamic acid at 68, L-gamma-carboxyglutamic acid at 72, L-gamma-carboxyglutamic acid at 75
PMID: 11252894
Follows, from another pathway: GGCX gamma-carboxylates BGLAP(24-100) (pro-osteocalcin) (in Gamma-carboxylation of protein precursors)
Leads on, in another pathway, to: Furin cleaves pro-BGLAP to BGLAP (in Removal of aminoterminal propeptides from gamma-carboxylated proteins)

3. Gamma-carboxy pro-factor X transport from the endoplasmic reticulum to the Golgi apparatus
Inputs: pro-factor X [endoplasmic reticulum lumen]
Outputs: pro-factor X [Golgi lumen]
Gamma-carboxylated pro-factor X is transported from the endoplasmic reticulum to the Golgi apparatus (Kirchhausen 2000).
Where:
  pro-factor X = complex of 11xCbxE-3D-F10(32-179), F10(183-488)
  11xCbxE-3D-F10(32-179): with L-gamma-carboxyglutamic acid at 79, L-gamma-carboxyglutamic acid at 72, L-gamma-carboxyglutamic acid at 69, L-gamma-carboxyglutamic acid at 66, L-gamma-carboxyglutamic acid at 65, L-gamma-carboxyglutamic acid at 60, L-gamma-carboxyglutamic acid at 59, L-gamma-carboxyglutamic acid at 56, L-gamma-carboxyglutamic acid at 54, L-gamma-carboxyglutamic acid at 47, L-gamma-carboxyglutamic acid at 46, (2S,3R)-3-hydroxyaspartic acid at 103
PMID: 11252894
Follows, from another pathway: GGCX gamma-carboxylates 3D-F10(32-179) (pro-factor X light chain) (in Gamma-carboxylation of protein precursors)
Leads on, in another pathway, to: Furin cleaves pro-factor X to factor X (in Removal of aminoterminal propeptides from gamma-carboxylated proteins)

4. Gamma-carboxy pro-protein Z transport from the endoplasmic reticulum to the Golgi apparatus
Inputs: 13xCbxE-PROZ(24-400) [endoplasmic reticulum lumen]
Outputs: 13xCbxE-PROZ(24-400) [Golgi lumen]
Gamma-carboxylated pro-protein Z is transported from the endoplasmic reticulum to the Golgi apparatus (Kirchhausen 2000).
Where:
  13xCbxE-PROZ(24-400): with L-gamma-carboxyglutamic acid at 47, L-gamma-carboxyglutamic acid at 48, L-gamma-carboxyglutamic acid at 51, L-gamma-carboxyglutamic acid at 55, L-gamma-carboxyglutamic acid at 57, L-gamma-carboxyglutamic acid at 60, L-gamma-carboxyglutamic acid at 61, L-gamma-carboxyglutamic acid at 66, L-gamma-carboxyglutamic acid at 67, L-gamma-carboxyglutamic acid at 70, L-gamma-carboxyglutamic acid at 73, L-gamma-carboxyglutamic acid at 75, L-gamma-carboxyglutamic acid at 80
PMID: 11252894
Follows, from another pathway: GGCX gamma-carboxylates PROZ(24-400) (pro-protein Z) (in Gamma-carboxylation of protein precursors)
Leads on, in another pathway, to: Furin cleaves pro-protein Z to protein Z (in Removal of aminoterminal propeptides from gamma-carboxylated proteins)

5. Gamma-carboxy pro-prothrombin transport from the endoplasmic reticulum to the Golgi apparatus
Inputs: 10xCbxE-F2(25-622) [endoplasmic reticulum lumen]
Outputs: 10xCbxE-F2(25-622) [Golgi lumen]
Gamma-carboxylated pro-prothrombin (factor II) is transported from the endoplasmic reticulum to the Golgi apparatus (Kirchhausen 2000).
Where:
  10xCbxE-F2(25-622): with L-gamma-carboxyglutamic acid at 75, L-gamma-carboxyglutamic acid at 72, L-gamma-carboxyglutamic acid at 69, L-gamma-carboxyglutamic acid at 68, L-gamma-carboxyglutamic acid at 63, L-gamma-carboxyglutamic acid at 62, L-gamma-carboxyglutamic acid at 59, L-gamma-carboxyglutamic acid at 57, L-gamma-carboxyglutamic acid at 50, L-gamma-carboxyglutamic acid at 49
PMID: 11252894
Follows, from another pathway: GGCX gamma-carboxylates F2(25-622) (pro-prothrombin) (in Gamma-carboxylation of protein precursors)
Leads on, in another pathway, to: Furin cleaves pro-prothrombin to prothrombin (in Removal of aminoterminal propeptides from gamma-carboxylated proteins)

6. Gamma-carboxy pro-factor VII transport from the endoplasmic reticulum to the Golgi apparatus
Inputs: 10xCbxE-F7(21-466) [endoplasmic reticulum lumen]
Outputs: 9xCbxE-F7(21-466) [Golgi lumen]
Gamma-carboxylated pro-factor VII is transported from the endoplasmic reticulum to the Golgi apparatus (Kirchhausen 2000).
Where:
  10xCbxE-F7(21-466): with L-gamma-carboxyglutamic acid at 95, L-gamma-carboxyglutamic acid at 89, L-gamma-carboxyglutamic acid at 86, L-gamma-carboxyglutamic acid at 85, L-gamma-carboxyglutamic acid at 80, L-gamma-carboxyglutamic acid at 79, L-gamma-carboxyglutamic acid at 76, L-gamma-carboxyglutamic acid at 74, L-gamma-carboxyglutamic acid at 67, L-gamma-carboxyglutamic acid at 66
  9xCbxE-F7(21-466): with L-gamma-carboxyglutamic acid at 95, L-gamma-carboxyglutamic acid at 89, L-gamma-carboxyglutamic acid at 86, L-gamma-carboxyglutamic acid at 85, L-gamma-carboxyglutamic acid at 80, L-gamma-carboxyglutamic acid at 79, L-gamma-carboxyglutamic acid at 76, L-gamma-carboxyglutamic acid at 74, L-gamma-carboxyglutamic acid at 67
PMID: 11252894
Follows, from another pathway: GGCX gamma-carboxylates F7(21-466) (pro-factor VII) (in Gamma-carboxylation of protein precursors)
Leads on, in another pathway, to: Furin cleaves pro-factor VII to factor VII (in Removal of aminoterminal propeptides from gamma-carboxylated proteins)

7. Gamma-carboxy pro-protein S transport from the endoplasmic reticulum to the Golgi apparatus
Inputs: 11xCbxE-PROS1(25-676) [endoplasmic reticulum membrane]
Outputs: 11xCbxE-PROS1(25-676) [Golgi membrane]
Gamma-carboxylated pro-protein S is transported from the endoplasmic reticulum to the Golgi apparatus (Kirchhausen 2000).
Where:
  11xCbxE-PROS1(25-676): with L-gamma-carboxyglutamic acid at 77, L-gamma-carboxyglutamic acid at 73, L-gamma-carboxyglutamic acid at 70, L-gamma-carboxyglutamic acid at 67, L-gamma-carboxyglutamic acid at 66, L-gamma-carboxyglutamic acid at 61, L-gamma-carboxyglutamic acid at 60, L-gamma-carboxyglutamic acid at 57, L-gamma-carboxyglutamic acid at 55, L-gamma-carboxyglutamic acid at 48, L-gamma-carboxyglutamic acid at 47
PMID: 11252894
Follows, from another pathway: GGCX gamma-carboxylates PROS1(25-676) (pro-protein S) (in Gamma-carboxylation of protein precursors)
Leads on, in another pathway, to: Furin cleaves pro-protein S to protein S (in Removal of aminoterminal propeptides from gamma-carboxylated proteins)

8. Gamma-carboxy pro-protein C transport from the endoplasmic reticulum to the Golgi apparatus
Inputs: pro-protein C [endoplasmic reticulum lumen]
Outputs: pro-protein C [Golgi lumen]
Gamma-carboxylated pro-protein C is transported from the endoplasmic reticulum to the Golgi apparatus (Kirchhausen 2000).
Where:
  pro-protein C = complex of 8xCbxE-3D-PROC(33-197), PROC(200-461)
  8xCbxE-3D-PROC(33-197): with L-gamma-carboxyglutamic acid at 71, L-gamma-carboxyglutamic acid at 68, L-gamma-carboxyglutamic acid at 67, L-gamma-carboxyglutamic acid at 62, L-gamma-carboxyglutamic acid at 61, L-gamma-carboxyglutamic acid at 58, L-gamma-carboxyglutamic acid at 56, L-gamma-carboxyglutamic acid at 49, (2S,3R)-3-hydroxyaspartic acid at 113
PMID: 11252894
Follows, from another pathway: GGCX gamma-carboxylates 3D-PROC(33-197) (pro-protein C light chain) (in Gamma-carboxylation of protein precursors)
Leads on, in another pathway, to: Furin cleaves pro-protein C to protein C (in Removal of aminoterminal propeptides from gamma-carboxylated proteins)

9. Gamma-carboxy pro-GAS6 transport from the endoplasmic reticulum to the Golgi apparatus
Inputs: pro-GAS6 [endoplasmic reticulum lumen]
Outputs: pro-GAS6 [Golgi lumen]
Gamma-carboxylated pro-GA6 is transported from the endoplasmic reticulum to the Golgi apparatus (Kirchhausen 2000).
Where:
  pro-GAS6: with L-gamma-carboxyglutamic acid at 54, L-gamma-carboxyglutamic acid at 55, L-gamma-carboxyglutamic acid at 62, L-gamma-carboxyglutamic acid at 64, L-gamma-carboxyglutamic acid at 67, L-gamma-carboxyglutamic acid at 68, L-gamma-carboxyglutamic acid at 73, L-gamma-carboxyglutamic acid at 74, L-gamma-carboxyglutamic acid at 77, L-gamma-carboxyglutamic acid at 80, L-gamma-carboxyglutamic acid at 84
PMID: 11252894
Follows, from another pathway: GGCX gamma-carboxylates GAS6(31-691) (pro-GAS6) (in Gamma-carboxylation of protein precursors)
Leads on, in another pathway, to: Furin cleaves pro-GAS6 to GAS6 (in Removal of aminoterminal propeptides from gamma-carboxylated proteins)

Participating genes (9): BGLAP, F10, F2, F7, F9, GAS6, PROC, PROS1, PROZ